Receptor: RSR4
Organism: Arabidopsis thaliana

Ligands in cell-cell communication lists:
1. AtCDC48B: listed by PlantPhoneDB; from plant.MAP
2. AtCDC48C: listed by PlantPhoneDB; from plant.MAP
3. PR1: listed by PlantPhoneDB; from interactome2.0